Protein lipoylation via endogenous pathway in Escherichia coli O81 (strain ED1a)

Class: Protein modification

Sub-pathway: protein N(6)-(lipoyl)lysine from octanoyl-[acyl-carrier-protein]
Step 1 of 2: Octanoyltransferase, gene lipB (ECED1_0626), UniProt B7MRR7, EC 2.3.1.181
  octanoyl-[ACP] + L-lysyl-[protein] = N(6)-octanoyl-L-lysyl-[protein] + holo-[ACP] + H(+) [RHEA:17665]
  Location: Cytoplasm
  Evidence for the pathway: by sequence model
Step 2 of 2: Lipoyl synthase, gene lipA (ECED1_0624), UniProt B7MRR5, EC 2.8.1.8
  [[Fe-S] cluster scaffold protein carrying a second [4Fe-4S](2+) cluster] + N(6)-octanoyl-L-lysyl-[protein] + 2 oxidized [2Fe-2S]-[ferredoxin] + 2 S-adenosyl-L-methionine + 4 H(+) = [[Fe-S] cluster scaffold protein] + N(6)-[(R)-dihydrolipoyl]-L-lysyl-[protein] + 4 Fe(3+) + 2 hydrogen sulfide + 2 5'-deoxyadenosine + 2 L-methionine + 2 reduced [2Fe-2S]-[ferredoxin] [RHEA:16585]
  Cofactors: [4Fe-4S] cluster
  Location: Cytoplasm
  Evidence for the pathway: by sequence model
